Reaction: phenylacetyl-CoA + L-glutamine = H(+) + CoA + N(2)-phenylacetyl-L-glutamine
Mass and charge balanced.

The same reaction in each source database:
- BiGG: Coenzyme A + Alpha-N-Phenylacetyl-L-glutamine = L-Glutamine + Phenylacetyl-CoA
- KEGG: Phenylacetyl-CoA + L-Glutamine <=> CoA + Phenylacetylglutamine
- MetaCyc: L-glutamine + phenylacetyl-CoA => H+ + alpha-N-phenylacetyl-L-glutamine + coenzyme A
- Rhea: phenylacetyl-CoA + L-glutamine = N(2)-phenylacetyl-L-glutamine + CoA + H(+)
- ModelSEED: L-Glutamine + Phenylacetyl-CoA = CoA + H+ + alpha-N-Phenylacetyl-L-glutamine
- VMH: L-glutamine + phenylacetyl-CoA(4-) => Coenzyme A + (2S)-4-carbamoyl-2-(2-phenylacetamido)butanoate

Names: Phenylacetyl-CoA:L-glutamine alpha-N-phenylacetyltransferase; phenylacetyl-CoA:L-glutamine alpha-N-phenylacetyltransferase; R02576; glutamine N-phenylacetyltransferase; glutamine phenylacetyltransferase; phenylacetyl-CoA:L-glutamine N-acetyltransferase; GLUTAMINE-N-PHENYLACETYLTRANSFERASE-RXN.m
EC numbers: 2.3.1.14 (glutamine N-phenylacetyltransferase)
Source identifiers: BiGG PHACCOAGLNAC, KEGG R02576, MetaCyc GLUTAMINE-N-PHENYLACETYLTRANSFERASE-RXN, Rhea 21844, ModelSEED rxn01878, ModelSEED rxn19834, VMH PHACCOAGLNAC
MetaNetX MNXR188657
